Text mining of the figure suggests these Homo sapiens genes: CCL3, CX3CL1, MMP1, TLR2

Caption: The local pathogenic mechanisms and systemic dissemination pathways of Porphyromonas gingivalis. Key pathogenic cascade: (1) Tissue-specific adhesion: FimA fimbriae bind to various host surface molecules, including adhesive proteins (statherin, salivary agglutinin glycoprotein), extracellular matrix ligands (fibronectin, laminin), and transmembrane receptors such as α5β1 integrin and αvβ3 integrin, leading to the release of pro-inflammatory factors IL-6, IL-1β, TNF-α, MMP-1, MMP-2, and MMP-9; this facilitates bacterial adhesion, invasion, and biofilm formation. (2) Dysregulation of immune cell chemotaxis and epithelial barrier disruption: Virulence factors (gingipains, LPS, collagenase) regulate chemokines (such as IL-8, CXCL2, MCP-1, CCL3, CCL5, and CX3CL1) through concentration-dependent cleavage or degradation, impairing phagocytic capacity of immune cells and disrupting epithelial tight junctions. (3) Immune evasion: Gingipains (RgpA, RgpB, Kgp) degrade and inactivate the lysozyme, reducing its ability to hydrolyze bacterial peptidoglycan and support opsonization. Simultaneously, they cleave key complement components (C1q, C3, C4, C5), preventing effective deposition and membrane attack complex formation. This dual subversion disrupts the synergistic promotion of phagocytosis by the lysozyme and complement, thereby suppressing immune cell recruitment, recognition, and bacterial clearance. (4) Chronic low-grade inflammation and osteoclastic response: Activation of the TLR2 pathway upregulates RANKL, downregulates OPG, RUNX2 and ALP, and synergizes with pro-inflammatory factors such as IL-6 to activate the RANK/RANKL pathway, promoting osteoclast differentiation while inhibiting osteoblast differentiation/mineralization and gingival fibroblast collagen synthesis; sustained release of inflammatory mediators occurs, including pro-inflammatory cytokines TNF-α, IL-1β, IL-6, and IFN-γ and chemokines IL-8, MCP-1, and PGE-2, creating a chronic low-grade inflammatory microenvironment. Upward arrows indicate upregulation, and downward arrows indicate downregulation. (5) Systemic induction of remote organ dysfunction: Bacteria disseminate via bacteremia to distant organs (liver, heart, and brain), triggering systemic inflammatory response and oxidative stress (ROS accumulation), thereby promoting progression of systemic diseases. Abbreviations: ECM, extracellular matrix; MMP-1, matrix metalloproteinase-1; IL-8, interleukin-8; MCP-1, monocyte chemoattractant protein 1; CCL3, C-C motif chemokine ligand 3; CX3CL1, C-X3-C motif chemokine ligand 1; RgpA, arginine-specific gingipain A; RgpB, arginine-specific gingipain B; Kgp, lysine-specific gingipain; OPG, osteoprotegerin; RANK, receptor activator of nuclear factor kappa-B; NF-κB, nuclear factor kappa-light-chain-enhancer of activated B cells; IFN-γ, interferon gamma; PGE-2, prostaglandin E2; RUNX2, runt-related transcription factor 2; ALP, alkaline phosphatase; ROS, reactive oxygen species; FimA, Fimbriae protein A; TNF-α,tumor necrosis factor-alpha; IL-1β, interleukin-1 beta; IL-6,interleukin-6; MMP-2,matrix metalloproteinase-2; MMP-9,matrix metalloproteinase-9; TLR2, Toll-like receptor 2; C5a, complement component 5a; C3a, complement component 3a; C3b, complement component 3b; C5b, complement component 5b; C3, complement component 3; C1q, complement component 1q; C4, complement component 4; C5, complement component 5; AS, atherosclerosis. Created with BioRender.com and based on [17,18,19,22,23,27,28,29,30,33,34,35,36,37,38]
Paper: Periodontitis and Chronic Liver Disease: Mechanistic Insights Focusing on Porphyromonas gingivalis—A Narrative Review. Yue Ying, et al. Microorganisms. 2026 Apr;14(4). PMC13119447, F1
Pathway figure: Local pathogenic mechanisms and systemic dissemination pathways of Porphyromonas gingivalis
